Caption: Proposed Erysimum cardiac glycoside biosynthetic pathway. The first step (sterol side chain cleavage), and the conversion of digitoxigenin 10 to cannogenol 11 are discussed in this paper. Relevant carbon numbering is shown for digitoxigenin. One or two sugars may be attached at the 3-hydroxyl group
Paper: Cardiac glycosides protect wormseed wallflower (Erysimum cheiranthoides) against some, but not all, glucosinolate-adapted herbivores. Gordon C. Younkin, et al. bioRxiv. 2023 Nov 21;NA(NA). PMC10542140, F1
Pathway figure: Proposed Erysimum cardiac glycoside biosynthetic pathway
